Resveratrol (part 26 of 38)
Homo sapiens, Comparative Toxicogenomics Database, MeSH D000077185

- [Plant Extracts co-treated with Resveratrol] results in increased expression of SBF2 mRNA (PMID 23557933)
- [Plant Extracts co-treated with Resveratrol] results in decreased expression of SBK1 mRNA (PMID 23557933)
- [Plant Extracts co-treated with Resveratrol] results in increased expression of SBNO1 mRNA (PMID 23557933)
- [Plant Extracts co-treated with Resveratrol] results in decreased expression of SBSN mRNA (PMID 23557933)
- [Lipopolysaccharides co-treated with Resveratrol] results in decreased expression of SC5D mRNA (PMID 26667767)
- [Plant Extracts co-treated with Resveratrol] results in decreased expression of SCAF1 mRNA (PMID 23557933)
- [Plant Extracts co-treated with Resveratrol] results in increased expression of SCAF11 mRNA (PMID 23557933)
- [Plant Extracts co-treated with Resveratrol] results in increased expression of SCAI mRNA (PMID 23557933)
- [Plant Extracts co-treated with Resveratrol] results in decreased expression of SCAMP2 mRNA (PMID 23557933)
- [Plant Extracts co-treated with Resveratrol] results in decreased expression of SCAMP4 mRNA (PMID 23557933)
- [Plant Extracts co-treated with Resveratrol] results in increased expression of SCAPER mRNA (PMID 23557933)
- [Coumestrol co-treated with Resveratrol] results in increased expression of SCARB1 mRNA (PMID 19167446)
- Resveratrol inhibits the reaction [Smoke analog results in decreased expression of SCARB1 protein] (PMID 24423486)
- [Plant Extracts co-treated with Resveratrol] results in increased expression of SCARB2 mRNA (PMID 23557933)
- [Lipopolysaccharides co-treated with Resveratrol] results in increased expression of SCARNA12 mRNA (PMID 26667767)
- [Plant Extracts co-treated with Resveratrol] results in increased expression of SCARNA16 mRNA (PMID 23557933)
- [Plant Extracts co-treated with Resveratrol] results in increased expression of SCARNA17 mRNA (PMID 23557933)
- [Plant Extracts co-treated with Resveratrol] results in increased expression of SCARNA9 mRNA (PMID 23557933)
- [Plant Extracts co-treated with Resveratrol] results in increased expression of SCARNA9L mRNA (PMID 23557933)
- [Plant Extracts co-treated with Resveratrol] results in increased expression of SCCPDH mRNA (PMID 23557933)
- [Coumestrol co-treated with Resveratrol] results in increased expression of SCD mRNA (PMID 19167446)
- Resveratrol inhibits the reaction [T0901317 results in increased expression of SCD mRNA] (PMID 23651738)
- [Plant Extracts co-treated with Resveratrol] results in decreased expression of SCGB1D4 mRNA (PMID 23557933)
- [Plant Extracts co-treated with Resveratrol] results in increased expression of SCLT1 mRNA (PMID 23557933)
- [Plant Extracts co-treated with Resveratrol] results in decreased expression of SCN2B mRNA (PMID 23557933)
- [Plant Extracts co-treated with Resveratrol] results in decreased expression of SCN4B mRNA (PMID 23557933)
- [Plant Extracts co-treated with Resveratrol] results in decreased expression of SCN5A mRNA (PMID 23557933)
- [Plant Extracts co-treated with Resveratrol] results in decreased expression of SCNN1D mRNA (PMID 23557933)
- [Plant Extracts co-treated with Resveratrol] results in increased expression of SCO1 mRNA (PMID 23557933)
- [Plant Extracts co-treated with Resveratrol] results in increased expression of SCPEP1 mRNA (PMID 23557933)
- [Plant Extracts co-treated with Resveratrol] results in decreased expression of SCRIB mRNA (PMID 23557933)
- [Plant Extracts co-treated with Resveratrol] results in increased expression of SCRN1 mRNA (PMID 23557933)
- [Plant Extracts co-treated with Resveratrol] results in decreased expression of SCRT2 mRNA (PMID 23557933)
- [Plant Extracts co-treated with Resveratrol] results in decreased expression of SCT mRNA (PMID 23557933)
- [Plant Extracts co-treated with Resveratrol] results in decreased expression of SCTR mRNA (PMID 23557933)
- [Plant Extracts co-treated with Resveratrol] results in decreased expression of SCX mRNA (PMID 23557933)
- [Resveratrol results in increased activity of SIRT1 protein] promotes the reaction [SIRT1 protein binds to SCX protein] (PMID 22936809)
- [Plant Extracts co-treated with Resveratrol] results in decreased expression of SDAD1 mRNA (PMID 23557933)
- [Plant Extracts co-treated with Resveratrol] results in increased expression of SDAD1 mRNA (PMID 23557933)
- [Plant Extracts co-treated with Resveratrol] results in decreased expression of SDC1 mRNA (PMID 23557933)
- [Coumestrol co-treated with Resveratrol] results in increased expression of SDC2 mRNA (PMID 19167446)
- [Plant Extracts co-treated with Resveratrol] results in decreased expression of SDCBP2 mRNA (PMID 23557933)
- [Plant Extracts co-treated with Resveratrol] results in increased expression of SDCCAG8 mRNA (PMID 23557933)
- [Plant Extracts co-treated with Resveratrol] results in increased expression of SDF2 mRNA (PMID 23557933)
- 6-chloro-2,3,4,9-tetrahydro-1H-carbazole-1-carboxamide inhibits the reaction [Resveratrol results in decreased acetylation of SDHA protein] (PMID 24178296)
- [Plant Extracts co-treated with Resveratrol] results in increased expression of SDHAP1 mRNA (PMID 23557933)
- [Plant Extracts co-treated with Resveratrol] results in decreased expression of SDK1 mRNA (PMID 23557933)
- [Plant Extracts co-treated with Resveratrol] results in increased expression of SDR39U1 mRNA (PMID 23557933)
- [Plant Extracts co-treated with Resveratrol] results in decreased expression of SDS mRNA (PMID 23557933)
- [Plant Extracts co-treated with Resveratrol] results in decreased expression of SEBOX mRNA (PMID 23557933)
- [Plant Extracts co-treated with Resveratrol] results in decreased expression of SEC1 mRNA (PMID 23557933)
- [Plant Extracts co-treated with Resveratrol] results in decreased expression of SEC14L3 mRNA (PMID 23557933)
- [Plant Extracts co-treated with Resveratrol] results in decreased expression of SEC16B mRNA (PMID 23557933)
- [Plant Extracts co-treated with Resveratrol] results in increased expression of SEC22B mRNA (PMID 23557933)
- [Plant Extracts co-treated with Resveratrol] results in increased expression of SEC22C mRNA (PMID 23557933)
- [Plant Extracts co-treated with Resveratrol] results in increased expression of SEC23IP mRNA (PMID 23557933)
- [Plant Extracts co-treated with Resveratrol] results in increased expression of SEC62 mRNA (PMID 23557933)
- [Plant Extracts co-treated with Resveratrol] results in increased expression of SEC63 mRNA (PMID 23557933)
- [Plant Extracts co-treated with Resveratrol] results in increased expression of SEH1L mRNA (PMID 23557933)
- [Plant Extracts co-treated with Resveratrol] results in increased expression of SEL1L mRNA (PMID 23557933)
- Resveratrol inhibits the reaction [Glucose results in increased expression of SELE mRNA] (PMID 20960276)
- Resveratrol inhibits the reaction [Lipopolysaccharides results in increased expression of SELE protein] (PMID 12615669)
- SIRT1 protein affects the reaction [Resveratrol inhibits the reaction [Glucose results in increased expression of SELE mRNA]] (PMID 20960276)
- [Coumestrol co-treated with Resveratrol] results in decreased expression of SELENBP1 mRNA (PMID 19167446)
- [Plant Extracts co-treated with Resveratrol] results in decreased expression of SELENOM mRNA (PMID 23557933)
- [Coumestrol co-treated with Resveratrol] results in decreased expression of SELENOP mRNA (PMID 19167446)
- Resveratrol inhibits the reaction [Metribolone results in increased expression of SELENOP mRNA] (PMID 18586690)
- [Plant Extracts co-treated with Resveratrol] results in decreased expression of SELENOV mRNA (PMID 23557933)
- Resveratrol analog inhibits the reaction [Calcimycin results in decreased expression of SELL protein] (PMID 18776917)
- Resveratrol inhibits the reaction [Oxygen deficiency results in increased expression of SELL mRNA] (PMID 23452621)
- 1-(6-((3-methoxyestra-1,3,5(10)-trien-17-yl)amino)hexyl)-1H-pyrrole-2,5-dione promotes the reaction [Resveratrol inhibits the reaction [15-Hydroxy-11 alpha,9 alpha-(epoxymethano)prosta-5,13-dienoic Acid results in increased expression of SELP protein]] (PMID 18291361)
- Resveratrol inhibits the reaction [15-Hydroxy-11 alpha,9 alpha-(epoxymethano)prosta-5,13-dienoic Acid results in increased expression of SELP protein] (PMID 18291361)
- Resveratrol inhibits the reaction [convulxin results in increased expression of SELP protein] (PMID 26482867)
- Resveratrol promotes the reaction [1-(6-((3-methoxyestra-1,3,5(10)-trien-17-yl)amino)hexyl)-1H-pyrrole-2,5-dione inhibits the reaction [15-Hydroxy-11 alpha,9 alpha-(epoxymethano)prosta-5,13-dienoic Acid results in increased expression of SELP protein]] (PMID 18291361)
- [Plant Extracts co-treated with Resveratrol] results in increased expression of SEM1 mRNA (PMID 23557933)
- [Plant Extracts co-treated with Resveratrol] results in increased expression of SEMA3C mRNA (PMID 23557933)
- [Plant Extracts co-treated with Resveratrol] results in decreased expression of SEMA3D mRNA (PMID 23557933)
- [Plant Extracts co-treated with Resveratrol] results in decreased expression of SEMA3F mRNA (PMID 23557933)
- [Plant Extracts co-treated with Resveratrol] results in decreased expression of SEMA5B mRNA (PMID 23557933)
- [Plant Extracts co-treated with Resveratrol] results in decreased expression of SEMA6C mRNA (PMID 23557933)
- [Plant Extracts co-treated with Resveratrol] results in increased expression of SENP2 mRNA (PMID 23557933)
- [Plant Extracts co-treated with Resveratrol] results in increased expression of SENP3 mRNA (PMID 23557933)
- [Plant Extracts co-treated with Resveratrol] results in increased expression of SENP5 mRNA (PMID 23557933)
- [Plant Extracts co-treated with Resveratrol] results in increased expression of SENP6 mRNA (PMID 23557933)
- [Plant Extracts co-treated with Resveratrol] results in increased expression of SENP7 mRNA (PMID 23557933)
- [Plant Extracts co-treated with Resveratrol] results in increased expression of SEPTIN14 mRNA (PMID 23557933)
- [Plant Extracts co-treated with Resveratrol] results in increased expression of SEPTIN2 mRNA (PMID 23557933)
- [Plant Extracts co-treated with Resveratrol] results in increased expression of SERBP1 mRNA (PMID 23557933)
- [Plant Extracts co-treated with Resveratrol] results in decreased expression of SERF2 mRNA (PMID 23557933)
- [Plant Extracts co-treated with Resveratrol] results in decreased expression of SERINC4 mRNA (PMID 23557933)
- [Plant Extracts co-treated with Resveratrol] results in decreased expression of SERPINA11 mRNA (PMID 23557933)
- [Plant Extracts co-treated with Resveratrol] results in decreased expression of SERPINA6 mRNA (PMID 23557933)
- [Plant Extracts co-treated with Resveratrol] results in decreased expression of SERPINB12 mRNA (PMID 23557933)
- [Plant Extracts co-treated with Resveratrol] results in increased expression of SERPINB8 mRNA (PMID 23557933)
- [Plant Extracts co-treated with Resveratrol] results in decreased expression of SERPIND1 mRNA (PMID 23557933)
- Resveratrol inhibits the reaction [TGFB1 protein results in increased expression of SERPINE1 mRNA] (PMID 27345520)
- Resveratrol inhibits the reaction [TGFB1 protein results in increased expression of SERPINE1 protein] (PMID 27345520)
- STF-118804 inhibits the reaction [Resveratrol results in increased expression of SESN2 protein] (PMID 25533949)
- [Plant Extracts co-treated with Resveratrol] results in decreased expression of SETD1A mRNA (PMID 23557933)
- [Plant Extracts co-treated with Resveratrol] results in decreased expression of SETD1B mRNA (PMID 23557933)
- [Plant Extracts co-treated with Resveratrol] results in increased expression of SETD7 mRNA (PMID 23557933)
- [Plant Extracts co-treated with Resveratrol] results in increased expression of SETDB2 mRNA (PMID 23557933)
- [Plant Extracts co-treated with Resveratrol] results in decreased expression of SEZ6 mRNA (PMID 23557933)
- [Plant Extracts co-treated with Resveratrol] results in decreased expression of SEZ6L2 mRNA (PMID 23557933)
- [Plant Extracts co-treated with Resveratrol] results in decreased expression of SF3A1 mRNA (PMID 23557933)
- [Plant Extracts co-treated with Resveratrol] results in decreased expression of SF3A2 mRNA (PMID 23557933)
- [Plant Extracts co-treated with Resveratrol] results in increased expression of SFPQ mRNA (PMID 23557933)
- [Coumestrol co-treated with Resveratrol] results in increased expression of SFR1 mRNA (PMID 19167446)
- [Plant Extracts co-treated with Resveratrol] results in decreased expression of SFRP5 mRNA (PMID 23557933)
- [Plant Extracts co-treated with Resveratrol] results in increased expression of SFRS3 mRNA (PMID 23557933)
- [Plant Extracts co-treated with Resveratrol] results in decreased expression of SFTA2 mRNA (PMID 23557933)
- [Plant Extracts co-treated with Resveratrol] results in decreased expression of SFTPA1 mRNA (PMID 23557933)
- [Plant Extracts co-treated with Resveratrol] results in decreased expression of SFTPA2 mRNA (PMID 23557933)
- [Plant Extracts co-treated with Resveratrol] results in decreased expression of SFTPB mRNA (PMID 23557933)
- [Plant Extracts co-treated with Resveratrol] results in decreased expression of SFTPC mRNA (PMID 23557933)
- [Plant Extracts co-treated with Resveratrol] results in decreased expression of SFTPD mRNA (PMID 23557933)
- [Coumestrol co-treated with Resveratrol] results in increased expression of SFXN2 mRNA (PMID 19167446)
- [Plant Extracts co-treated with Resveratrol] results in decreased expression of SFXN3 mRNA (PMID 23557933)
- [Plant Extracts co-treated with Resveratrol] results in increased expression of SFXN4 mRNA (PMID 23557933)
- [Coumestrol co-treated with Resveratrol] results in decreased expression of SGCG mRNA (PMID 19167446)
- [Coumestrol co-treated with Resveratrol] results in increased expression of SGK3 mRNA (PMID 19167446)
- [Coumestrol co-treated with Resveratrol] results in increased expression of SGO1 mRNA (PMID 19167446)
- [Coumestrol co-treated with Resveratrol] results in increased expression of SGO2 mRNA (PMID 19167446)
- [Plant Extracts co-treated with Resveratrol] results in increased expression of SGPL1 mRNA (PMID 23557933)
- [Plant Extracts co-treated with Resveratrol] results in decreased expression of SGPP2 mRNA (PMID 23557933)
- [Plant Extracts co-treated with Resveratrol] results in increased expression of SGSM3 mRNA (PMID 23557933)
- [Plant Extracts co-treated with Resveratrol] results in decreased expression of SH2D4B mRNA (PMID 23557933)
- [Plant Extracts co-treated with Resveratrol] results in decreased expression of SH2D5 mRNA (PMID 23557933)
- [Plant Extracts co-treated with Resveratrol] results in decreased expression of SH2D6 mRNA (PMID 23557933)
- [Coumestrol co-treated with Resveratrol] results in decreased expression of SH3BGRL mRNA (PMID 19167446)
- [Coumestrol co-treated with Resveratrol] results in decreased expression of SH3BP4 mRNA (PMID 19167446)
- [Plant Extracts co-treated with Resveratrol] results in increased expression of SH3BP5 mRNA (PMID 23557933)
- [Plant Extracts co-treated with Resveratrol] results in decreased expression of SH3D21 mRNA (PMID 23557933)
- [Plant Extracts co-treated with Resveratrol] results in decreased expression of SH3RF3 mRNA (PMID 23557933)
- [Plant Extracts co-treated with Resveratrol] results in increased expression of SH3YL1 mRNA (PMID 23557933)
- [Plant Extracts co-treated with Resveratrol] results in decreased expression of SHANK2 mRNA (PMID 23557933)
- [Plant Extracts co-treated with Resveratrol] results in decreased expression of SHANK3 mRNA (PMID 23557933)
- [Plant Extracts co-treated with Resveratrol] results in decreased expression of SHARPIN mRNA (PMID 23557933)
- [Plant Extracts co-treated with Resveratrol] results in decreased expression of SHB mRNA (PMID 23557933)
- Resveratrol inhibits the reaction [[Oxygen deficiency co-treated with Oxygen] results in increased expression of SHC1 protein] (PMID 24557422)
- [Plant Extracts co-treated with Resveratrol] results in decreased expression of SHC3 mRNA (PMID 23557933)
- [Coumestrol co-treated with Resveratrol] results in increased expression of SHCBP1 mRNA (PMID 19167446)
- [Plant Extracts co-treated with Resveratrol] results in decreased expression of SHH mRNA (PMID 23557933)
- [Plant Extracts co-treated with Resveratrol] results in decreased expression of SHISA6 mRNA (PMID 23557933)
- [Plant Extracts co-treated with Resveratrol] results in decreased expression of SHISA9 mRNA (PMID 23557933)
- [Coumestrol co-treated with Resveratrol] results in increased expression of SHMT1 mRNA (PMID 19167446)
- [Coumestrol co-treated with Resveratrol] results in increased expression of SHMT2 mRNA (PMID 19167446)
- [Plant Extracts co-treated with Resveratrol] results in increased expression of SHMT2 mRNA (PMID 23557933)
- [Plant Extracts co-treated with Resveratrol] results in decreased expression of SHOX mRNA (PMID 23557933)
- [Plant Extracts co-treated with Resveratrol] results in decreased expression of SHOX2 mRNA (PMID 23557933)
- [Plant Extracts co-treated with Resveratrol] results in increased expression of SHPRH mRNA (PMID 23557933)
- [Plant Extracts co-treated with Resveratrol] results in decreased expression of SHROOM1 mRNA (PMID 23557933)
- [Plant Extracts co-treated with Resveratrol] results in decreased expression of SHROOM4 mRNA (PMID 23557933)
- [Plant Extracts co-treated with Resveratrol] results in decreased expression of SIAH2 mRNA (PMID 23557933)
- 6-chloro-2,3,4,9-tetrahydro-1H-carbazole-1-carboxamide inhibits the reaction [[Glucose co-treated with Resveratrol] results in increased expression of SIRT1 protein] (PMID 24064760)
- 6-chloro-2,3,4,9-tetrahydro-1H-carbazole-1-carboxamide inhibits the reaction [Resveratrol inhibits the reaction [Palmitic Acid results in decreased activity of SIRT1 protein]] (PMID 25943029)
- 6-chloro-2,3,4,9-tetrahydro-1H-carbazole-1-carboxamide inhibits the reaction [Resveratrol results in increased activity of SIRT1 protein] (PMID 24603648, 25849131)
- 6-chloro-2,3,4,9-tetrahydro-1H-carbazole-1-carboxamide inhibits the reaction [Resveratrol results in increased expression of SIRT1 mRNA] (PMID 23358928)
- 6-chloro-2,3,4,9-tetrahydro-1H-carbazole-1-carboxamide inhibits the reaction [Resveratrol results in increased expression of SIRT1 protein] (PMID 23358928)
- 6-chloro-2,3,4,9-tetrahydro-1H-carbazole-1-carboxamide inhibits the reaction [SIRT1 protein promotes the reaction [Resveratrol results in increased expression of SLC2A2 mRNA]] (PMID 21163946)
- 6-chloro-2,3,4,9-tetrahydro-1H-carbazole-1-carboxamide inhibits the reaction [SIRT1 protein promotes the reaction [Resveratrol results in increased expression of TFAM mRNA]] (PMID 21163946)
- dorsomorphin inhibits the reaction [Resveratrol results in increased expression of SIRT1] (PMID 24584901)
- dorsomorphin inhibits the reaction [Resveratrol results in increased expression of SIRT1 protein] (PMID 25943029)
- dorsomorphin inhibits the reaction [[TNF protein co-treated with Resveratrol] results in increased expression of SIRT1 protein] (PMID 24145604)
- [Glucose co-treated with Resveratrol] results in increased expression of SIRT1 protein (PMID 24064760)
- [Glucose deficiency co-treated with Galactose co-treated with Amino Acids co-treated with Pyruvic Acid] inhibits the reaction [Resveratrol results in increased expression of SIRT1 protein] (PMID 27358235)
- N-(2-(4-bromocinnamylamino)ethyl)-5-isoquinolinesulfonamide inhibits the reaction [Resveratrol results in increased expression of SIRT1 protein] (PMID 25943029)
- Niacinamide inhibits the reaction [Resveratrol results in increased expression of SIRT1 protein] (PMID 19928762)
- [Resveratrol co-treated with Lipopolysaccharides] results in increased expression of SIRT1 mRNA (PMID 20844277)
- [Resveratrol co-treated with pterostilbene] results in decreased expression of SIRT1 mRNA (PMID 26459286)
- [Resveratrol co-treated with pterostilbene] results in decreased expression of SIRT1 protein (PMID 26459286)
- [Resveratrol co-treated with TNF protein] results in increased expression of SIRT1 protein (PMID 23257246)
- Resveratrol inhibits the reaction [Cadmium Chloride results in increased expression of SIRT1 protein] (PMID 30796460)
- Resveratrol inhibits the reaction [Caffeine results in decreased expression of SIRT1 mRNA] (PMID 30825513)
- Resveratrol inhibits the reaction [Ethanol results in decreased expression of SIRT1 protein] (PMID 24224909)
- Resveratrol inhibits the reaction [Glucose results in decreased expression of SIRT1 mRNA] (PMID 27049278, 39719253)
- Resveratrol inhibits the reaction [Glucose results in decreased expression of SIRT1 protein] (PMID 39719253)
- Resveratrol inhibits the reaction [Hydrogen Peroxide results in decreased expression of SIRT1 mRNA] (PMID 27049278)
- Resveratrol inhibits the reaction [Hydrogen Peroxide results in decreased expression of SIRT1 protein] (PMID 23859249)
- Resveratrol inhibits the reaction [[Oxygen co-treated with Oxygen deficiency] results in decreased expression of SIRT1 protein] (PMID 25472572)
- Resveratrol inhibits the reaction [[Oxygen deficiency co-treated with Oxygen] results in decreased expression of SIRT1 protein] (PMID 24557422)
- Resveratrol inhibits the reaction [Palmitic Acid results in decreased activity of SIRT1 protein] (PMID 25943029)
- Resveratrol inhibits the reaction [Rotenone promotes the reaction [TP53 protein modified form binds to SIRT1 protein]] (PMID 25991017)
- Resveratrol inhibits the reaction [Rotenone results in decreased expression of SIRT1 mRNA] (PMID 25991017)
- Resveratrol inhibits the reaction [Rotenone results in decreased expression of SIRT1 protein] (PMID 25991017)
- Resveratrol promotes the reaction [cudraflavone B results in increased expression of SIRT1 mRNA] (PMID 23881456)
- Resveratrol promotes the reaction [cudraflavone B results in increased expression of SIRT1 protein] (PMID 23881456)
- Resveratrol promotes the reaction [STK11 protein binds to SIRT1 protein] (PMID 34216621)
- Resveratrol promotes the reaction [TNF protein results in increased expression of SIRT1 mRNA] (PMID 23257246)
- [Resveratrol results in increased abundance of NAD] which results in increased expression of SIRT1 protein (PMID 19928762)
- Resveratrol results in increased activity of and results in increased phosphorylation of SIRT1 protein (PMID 34216621)
- [[Resveratrol results in increased activity of and results in increased phosphorylation of SIRT1 protein] which co-treated with NAD] results in decreased acetylation of TP53 protein (PMID 34216621)
- [Resveratrol results in increased activity of SIRT1 protein] inhibits the reaction [Hydrogen Peroxide results in increased acetylation of TP53 protein] (PMID 18681908)
- [Resveratrol results in increased activity of SIRT1 protein] which results in decreased susceptibility to Hydrogen Peroxide (PMID 18681908)
- Resveratrol results in increased expression of and affects the localization of SIRT1 protein (PMID 25707573)
- Resveratrol results in increased expression of and results in increased stability of SIRT1 protein (PMID 23814050)
- SIRT1 mutant form inhibits the reaction [Resveratrol inhibits the reaction [TNF protein results in increased abundance of Dinoprostone]] (PMID 23257246)
- SIRT1 mutant form inhibits the reaction [Resveratrol inhibits the reaction [TNF protein results in increased acetylation of TP53 protein]] (PMID 23257246)
- SIRT1 protein affects the reaction [Resveratrol results in decreased expression of STAT3 protein modified form] (PMID 24064760)
- SIRT1 protein affects the reaction [Resveratrol results in increased expression of SOX9 protein] (PMID 24962570)
- SIRT1 protein affects the susceptibility to Resveratrol (PMID 22523472, 24064760, 24224909)
- [SIRT1 protein binds to SOX9 protein] which affects the susceptibility to Resveratrol (PMID 24962570)
- SIRT1 protein inhibits the reaction [Resveratrol results in increased acetylation of TP53 protein] (PMID 24603648)
- SIRT1 protein promotes the reaction [Resveratrol inhibits the reaction [cobaltous chloride results in increased secretion of VEGFA protein]] (PMID 26174951)
- SIRT1 protein promotes the reaction [Resveratrol inhibits the reaction [Glucose results in decreased expression of SLC7A11 protein]] (PMID 39719253)
- SIRT1 protein promotes the reaction [Resveratrol inhibits the reaction [Glucose results in increased acetylation of TP53 protein]] (PMID 20068143)
- SIRT1 protein promotes the reaction [Resveratrol inhibits the reaction [Glucose results in increased expression of TNF protein]] (PMID 39719253)
- SIRT1 protein promotes the reaction [Resveratrol inhibits the reaction [Glucose results in increased expression of VEGFA protein]] (PMID 39719253)
- SIRT1 protein promotes the reaction [Resveratrol inhibits the reaction [Palmitates results in increased acetylation of TP53 protein]] (PMID 20068143)
- SIRT1 protein promotes the reaction [Resveratrol inhibits the reaction [Palmitic Acid results in decreased activity of SIRT1 protein]] (PMID 25943029)
- SIRT1 protein promotes the reaction [Resveratrol results in increased degradation of SQSTM1 protein] (PMID 25943029)
- SIRT1 protein promotes the reaction [Resveratrol results in increased expression of SLC2A2 mRNA] (PMID 21163946)
- SIRT1 protein promotes the reaction [Resveratrol results in increased expression of TFAM mRNA] (PMID 21163946)
- SIRT1 protein results in decreased susceptibility to Resveratrol (PMID 23248098)
- SIRT1 protein results in increased susceptibility to Resveratrol (PMID 19664641, 26174951)
- sirtinol inhibits the reaction [[Resveratrol co-treated with TNF protein] results in increased expression of SIRT1 protein] (PMID 23257246)
- [sirtinol results in decreased activity of SIRT1 protein] which results in decreased susceptibility to Resveratrol (PMID 20610621, 20697895)
- STK11 protein affects the reaction [Resveratrol results in increased activity of and results in increased phosphorylation of SIRT1 protein] (PMID 34216621)
- [TNF protein co-treated with Resveratrol] results in increased expression of SIRT1 protein (PMID 24145604)
- Resveratrol affects the localization of and results in increased expression of SIRT3 protein (PMID 25522270)
- SIRT3 mutant form inhibits the reaction [Resveratrol inhibits the reaction [tert-Butylhydroperoxide results in decreased activity of and results in increased acetylation of SOD2 protein]] (PMID 25522270)
- [Plant Extracts co-treated with Resveratrol] results in increased expression of SIRT5 mRNA (PMID 23557933)
- STF-118804 inhibits the reaction [Resveratrol results in increased expression of SIRT6 protein] (PMID 25533949)
- [Plant Extracts co-treated with Resveratrol] results in decreased expression of SIX4 mRNA (PMID 23557933)
- [Plant Extracts co-treated with Resveratrol] results in decreased expression of SIX5 mRNA (PMID 23557933)
- [Coumestrol co-treated with Resveratrol] results in increased expression of SKA1 mRNA (PMID 19167446)
- [Coumestrol co-treated with Resveratrol] results in increased expression of SKA2 mRNA (PMID 19167446)
- [Plant Extracts co-treated with Resveratrol] results in increased expression of SKA2 mRNA (PMID 23557933)
- [Coumestrol co-treated with Resveratrol] results in increased expression of SKA3 mRNA (PMID 19167446)
- [Coumestrol co-treated with Resveratrol] results in increased expression of SKAP2 mRNA (PMID 19167446)
- [Plant Extracts co-treated with Resveratrol] results in increased expression of SKIC3 mRNA (PMID 23557933)
- [Plant Extracts co-treated with Resveratrol] results in increased expression of SKIL mRNA (PMID 23557933)
- [Plant Extracts co-treated with Resveratrol] results in decreased expression of SKOR2 mRNA (PMID 23557933)
- [Coumestrol co-treated with Resveratrol] results in increased expression of SKP2 mRNA (PMID 19167446)
- [Plant Extracts co-treated with Resveratrol] results in decreased expression of SLAMF9 mRNA (PMID 23557933)
- [Coumestrol co-treated with Resveratrol] results in increased expression of SLBP mRNA (PMID 19167446)
- benzyloxycarbonylleucyl-leucyl-leucine aldehyde inhibits the reaction [Resveratrol results in decreased expression of SLC10A2 protein] (PMID 24498857)
- lactacystin inhibits the reaction [Resveratrol results in decreased expression of SLC10A2 protein] (PMID 24498857)
- LDN 57444 inhibits the reaction [Resveratrol results in decreased expression of SLC10A2 protein] (PMID 24498857)
- Resveratrol results in decreased expression of and results in decreased activity of SLC10A2 protein (PMID 24498857)
- [Plant Extracts co-treated with Resveratrol] results in decreased expression of SLC10A3 mRNA (PMID 23557933)
- [Plant Extracts co-treated with Resveratrol] results in decreased expression of SLC10A4 mRNA (PMID 23557933)
- [Plant Extracts co-treated with Resveratrol] results in increased expression of SLC11A2 mRNA (PMID 23557933)
- [Coumestrol co-treated with Resveratrol] results in increased expression of SLC12A4 mRNA (PMID 19167446)
- [Plant Extracts co-treated with Resveratrol] results in decreased expression of SLC12A5 mRNA (PMID 23557933)
- [Plant Extracts co-treated with Resveratrol] results in increased expression of SLC12A6 mRNA (PMID 23557933)
- [Plant Extracts co-treated with Resveratrol] results in decreased expression of SLC13A5 mRNA (PMID 23557933)
- [Plant Extracts co-treated with Resveratrol] results in decreased expression of SLC14A2 mRNA (PMID 23557933)
- Resveratrol inhibits the reaction [Triiodothyronine results in decreased expression of SLC15A1 mRNA] (PMID 26394120)
- Resveratrol inhibits the reaction [Triiodothyronine results in decreased expression of SLC15A1 protein] (PMID 26394120)
- [Plant Extracts co-treated with Resveratrol] results in increased expression of SLC15A4 mRNA (PMID 23557933)
- [Plant Extracts co-treated with Resveratrol] results in increased expression of SLC16A1 mRNA (PMID 23557933)
- [Plant Extracts co-treated with Resveratrol] results in decreased expression of SLC16A11 mRNA (PMID 23557933)
